Pathway figure: A Shift of the Signal Peptide Cleavage Site in Signal Peptide Variant on the Synthesis and Secretion of SARS-CoV-2 Spike Protein
Paper: Effects of a Shift of the Signal Peptide Cleavage Site in Signal Peptide Variant on the Synthesis and Secretion of SARS-CoV-2 Spike Protein. Zhikai Zhang, et al. Molecules. 2022 Oct;27(19):6688. PMC9570739, F4

Caption: Proposed secretion pathway of SARS-CoV-2 spike protein. ① New polypeptide-SRP-ribosomal complex binding to SR on ER membrane. ② SRP separates from its receptors and promotes the tight binding of ribosomes and ER membranes to protein translocon channel. ③ The extended polypeptide passes through the membrane structure into the ER cavity as translation continues. ④ The signal peptidase inside the ER membrane cavity cleaves the signal peptide after recognizing the signal peptide cleavage site of the polypeptide, and the remaining polypeptides continue to undergo co-translational translocation through the ER membrane. SP: signal peptide. SRP: signal recognition particle. SR: signal receptor. TC: translocon channel. ER: endoplasmic reticulum. SPC: signal peptidase cleavage.
